BHLHE40: pathway-derived functional interactions
Reactome functional interaction network. Organism: Homo sapiens.

BHLHE40 acts on [expression control] AJUBA, BRCA1, CTCFL, HCFC1, HDAC1, HOXB9, ID1, MAGEA12, MAGEA2, MAGEA3, NOSTRIN, NR1D1, NSD2, PRKCB, STAT5A, ZNF175, ZNF460, ZNF587, ZNF805.
BHLHE40 inhibits (-) and is acted on by [activation, inhibition] CREB1, CREBBP, CRTC1, KMT2A, NPAS2, RBM4.
BHLHE40 is acted on by [activation, shared input] BMAL1.
BHLHE40 is acted on by [activation] CLOCK.
BHLHE40 is acted on by [expression control] ARNT, BATF, BCL11A, BCLAF1, CCNT2, CEBPB, EBF1, EGR1, EP300, HIF1A, MEF2A, MEF2C, NR3C1, PAX5, RAD21, SIRT6, SMARCA4, SMARCB1, STAT3, TCF12, TCF7L2, ZBTB7A.
BHLHE40 is functionally linked, without direction, to [same reaction] CIPC, CREM, SIK1.